UBP10 (SGD:S000005130)
Organism: Saccharomyces cerevisiae S288C
Type: Gene Ontology causal activity model

Annotated activities:
- UBP10 has cysteine-type deubiquitinase activity [PMID 10490600]
- UBP10 acts in DNA replication, Okazaki fragment processing [PMID 39294185]
- UBP10 acts in subtelomeric heterochromatin formation [PMID 15721261]
- UBP10 has zinc ion binding [PMID 30358795]
Other statements:
- UBP10 (located in nuclear replication fork) [PMID 31665643]
- UBP10 (located in nucleolus) [PMID 22902402]
- UBP10 (located in nucleus) [PMID 10490600]